Pathway figure: Immunological history governs human stem cell memory CD4 heterogeneity via the Wnt signaling pathway
Paper: Immunological history governs human stem cell memory CD4 heterogeneity via the Wnt signaling pathway. Hassen Kared, et al. Nat Commun. 2020;11:821. PMC7010798, F7
Automatic matches of the figure's words to Homo sapiens gene names (unchecked): WNT9B, CTNNB1, SFRP1, SFRP5, DKK1, PTK7, PTK2, LRP5, FZD4, TNF, CDC42, NLK, RUNX3, PPARG, RUNX1, JUN, ATF2

Caption: Graphical summary of key molecules involved in the specific signature of individual TSCM cluster identified by scRNAseq gene expression analysis. Gray, blue, and green boxes represented highlighted molecules in Wnt/calcium, Wnt/β-catenin, and Wnt/PCP, respectively. Red arrows and characters summarized the alterations of Wnt signaling observed in aged donors and/or chronic inflammation described in this study.
